Pathway figure: Roles of Various Prostaglandins in Fibrosis: A Review
Paper: The Roles of Various Prostaglandins in Fibrosis: A Review. Ke Li, et al. Biomolecules. 2021 Jun;11(6):789. PMC8225152, F3

Caption: The pto-fibrotic effects of PGF2α and TXA2. PGF2α acts on the FP receptor on the surface of fibroblasts to induce cell proliferation and collagen expression by activating PKC/Rho kinase—ROCK (Rho-associated kinase) pathway. TXA2 secreted by platelets acts on TP receptors and promotes fibrosis by activating cAMP signaling.
